Curated chemical-gene interactions, Comparative Toxicogenomics Database
Organism: Homo sapiens

The compound results in increased expression of mRNA:
- GREB1, MYBL1, SGK1 (PMID 33405908)
- CYP3A4 (PMID 15650019)

The compound results in increased expression of protein:
- CYP3A4 (PMID 15650019)

The compound results in increased activity of protein:
- NR1I2 (PMID 15650019)

Interactions in context:
- CYP11A1 protein results in increased chemical synthesis of the compound (PMID 16054388, 19900470)
- [abiraterone results in decreased activity of CYP17A1 protein] which results in decreased hydroxylation of the compound (PMID 29100959)
- [[abiraterone results in decreased activity of CYP17A1 protein] which results in decreased hydroxylation of the compound] which results in increased chemical synthesis of 17-alpha-Hydroxypregnenolone (PMID 29100959)
- CYP17A1 protein affects the metabolism of the compound (PMID 16030167, 16054388)
- CYP17A1 protein mutant form results in increased hydroxylation of the compound (PMID 15844475)
- CYP17A1 protein results in increased hydroxylation of the compound (PMID 15562394, 15844475, 17194026)
- [CYP17A1 protein results in increased hydroxylation of the compound] which results in increased chemical synthesis of 17-alpha-Hydroxypregnenolone (PMID 17194026, 29100959)
- Duloxetine Hydrochloride inhibits the reaction [CYP17A1 protein results in increased hydroxylation of the compound] (PMID 29100959)
- Duloxetine Hydrochloride inhibits the reaction [[CYP17A1 protein results in increased hydroxylation of the compound] which results in increased chemical synthesis of 17-alpha-Hydroxypregnenolone] (PMID 29100959)
- Venlafaxine Hydrochloride inhibits the reaction [CYP17A1 protein results in increased hydroxylation of the compound] (PMID 29100959)
- Venlafaxine Hydrochloride inhibits the reaction [[CYP17A1 protein results in increased hydroxylation of the compound] which results in increased chemical synthesis of 17-alpha-Hydroxypregnenolone] (PMID 29100959)
- ESR1 protein affects the reaction [the compound results in increased expression of GREB1 mRNA] (PMID 33405908)
- FGF9 protein inhibits the reaction [[FSHB protein co-treated with IGF1 protein co-treated with trilostane] results in increased abundance of the compound] (PMID 22798350)
- [FSHB protein co-treated with IGF1 protein co-treated with trilostane] results in increased abundance of the compound (PMID 22798350)
- Fulvestrant inhibits the reaction [the compound results in increased expression of GREB1 mRNA] (PMID 33405908)
- the compound inhibits the reaction [25-hydroxycholesterol results in decreased activity of HMGCR protein] (PMID 9059514)
- the compound inhibits the reaction [27-hydroxycholesterol results in decreased activity of HMGCR protein] (PMID 9059514)
- HSD3B1 protein affects the metabolism of the compound (PMID 16054388)
- Fulvestrant inhibits the reaction [the compound results in increased expression of MYBL1 mRNA] (PMID 33405908)
- the compound binds to and results in increased activity of NR1I2 protein (PMID 16054614)
- Fulvestrant inhibits the reaction [the compound results in increased expression of SGK1 mRNA] (PMID 33405908)

Effects on cell and tissue processes:
- [Fluconazole affects C21-steroid hormone metabolic process] which results in decreased abundance of the compound, in Adrenal Cortex, Cell Line (PMID 23038793)
- [Fluconazole affects C21-steroid hormone metabolic process] which results in decreased abundance of the compound, in Adrenal Cortex, Cell Line, Tumor (PMID 23038793)
- [Ketoconazole affects C21-steroid hormone metabolic process] which results in decreased abundance of the compound, in Adrenal Cortex, Cell Line, Tumor (PMID 23038793)
- [Ketoconazole affects C21-steroid hormone metabolic process] which results in increased abundance of the compound, in Adrenal Cortex, Cell Line (PMID 23038793)
- the compound inhibits the reaction [2,2',4,4'-tetrabromodiphenyl ether results in increased negative regulation of progesterone biosynthetic process], in Chorion, Cell Line, Tumor (PMID 30714368)
- [Clotrimazole results in increased negative regulation of steroid hormone biosynthetic process] which results in decreased abundance of the compound, in Adrenal Cortex, Cell Line, Tumor (PMID 31330226)
- [Duloxetine Hydrochloride results in increased negative regulation of steroid hormone biosynthetic process] which results in increased abundance of the compound, in Adrenal Cortex, Cell Line, Tumor (PMID 29100959)
- [Tramadol results in increased negative regulation of steroid hormone biosynthetic process] which results in decreased abundance of the compound, in Adrenal Cortex, Cell Line, Tumor (PMID 29100959)
- the compound results in increased positive regulation of progesterone biosynthetic process, in Chorion, Cell Line, Tumor (PMID 30714368)
- [Colforsin results in increased positive regulation of steroid biosynthetic process] which results in increased chemical synthesis of the compound, in Adrenal Glands, Cell Line, Tumor (PMID 30017865)
- [Ketoconazole affects regulation of steroid hormone biosynthetic process] which results in decreased abundance of the compound, in Adrenal Cortex, Cell Line, Tumor (PMID 31330226)
- [Miconazole affects regulation of steroid hormone biosynthetic process] which results in increased abundance of the compound, in Adrenal Cortex, Cell Line, Tumor (PMID 31330226)
- [Atorvastatin results in decreased steroid biosynthetic process] which results in decreased abundance of the compound, in Adrenal Cortex, Cell Line, Tumor (PMID 29574565)
- [Cetirizine affects steroid biosynthetic process] which results in increased chemical synthesis of the compound, in Adrenal Cortex, Cell Line, Tumor (PMID 29409762)
- [Colforsin results in increased steroid biosynthetic process] which results in increased secretion of the compound, in Adrenal Cortex, Cell Line, Tumor (PMID 28235592)
- [fexofenadine affects steroid biosynthetic process] which affects the chemical synthesis of the compound, in Adrenal Cortex, Cell Line, Tumor (PMID 29409762)
- [Promethazine affects steroid biosynthetic process] which results in increased chemical synthesis of the compound, in Adrenal Cortex, Cell Line, Tumor (PMID 29409762)
- [decamethrin affects steroid metabolic process] which results in increased abundance of the compound, in Adrenal Cortex, Cell Line, Tumor (PMID 38176580)
- [Dimethoate affects steroid metabolic process] which results in increased abundance of the compound, in Adrenal Cortex, Cell Line, Tumor (PMID 38176580)
- [Ketoconazole affects steroid metabolic process] which results in decreased secretion of the compound, in Ovarian Follicle, Cells, Cultured (PMID 36621641)
- [Linuron affects steroid metabolic process] which affects the abundance of the compound, in Adrenal Cortex, Cell Line, Tumor (PMID 38176580)

Compound: Pregnenolone (MeSH D011284)
